LCP1 (Homo sapiens): relations recorded in Comparative Toxicogenomics Database
This database curates links between chemicals and genes. Its gene-to-gene pairs are inferred by rule, often only because both genes are linked to the same chemical, so the cited papers may not show a direct effect.

LCP1 has its expression controlled by AR [PMID 27473015]; KDM1A [PMID 29581250]; NOG [PMID 27188386]; TGFB1 [PMID 30165855].
LCP1 has its state changed by CXCL8 [PMID 25435355, 28238931]; HSPA1A [PMID 25435355, 31730894].
LCP1 is affected by 17beta-estradiol [PMID 30165855, 31614463]; 17beta-hydroxy-5alpha-androstan-3-one [PMID 27473015, 29556062, 29581250]; 2,3,7,8-tetrachlorodibenzodioxine [PMID 22298810, 34747641]; 2-palmitoylglycerol [PMID 37199045]; Arsenic [PMID 25304211]; Arsenic Trioxide [PMID 22521957, 25419056]; BKM120 [PMID 36139627]; KT 5926 [PMID 14769871]; N(alpha)-methyl-L-tryptophan [PMID 31054353]; N-methyl-4-phenylpyridinium [PMID 24806433]; all-trans-retinoic acid [PMID 33167477]; bathocuproine disulfonic acid [PMID 15477007]; benzo[a]pyrene [PMID 21569818, 25435355, 27901495, 32234424]; birabresib [PMID 35486664]; bis(2-chloroethyl) sulfide [PMID 25102026]; bis(2-ethylhexyl) phthalate [PMID 31163220]; bisphenol A [PMID 31601247]; calyculin a [PMID 14769871]; carbamazepine [PMID 25979313]; cyclosporin A [PMID 25562108, 27989131]; dimethylarsinous acid [PMID 23876855]; diuron [PMID 35967413]; dorsomorphin [PMID 27188386]; enzalutamide [PMID 29581250]; gold molecular entity [PMID 34973136].
LCP1 is affected by hydroxyflutamide [PMID 29556062]; ionomycin [PMID 15477007]; lithium chloride [PMID 23527032]; mono(2-ethylhexyl) phthalate [PMID 36695872]; nickel atom [PMID 24768652, 25583101]; paracetamol [PMID 22230336, 26690555, 29067470, 33387578]; phenylmercury acetate [PMID 26272509, 27188386]; phorbol 13-acetate 12-myristate [PMID 14769871, 15477007]; polychlorobiphenyl [PMID 21334430]; progesterone [PMID 20864642, 21540246]; pyrrolidine dithiocarbamate [PMID 15477007]; rotenone [PMID 29955902]; silicon dioxide [PMID 25895662]; sodium arsenite [PMID 29301061, 29361514]; sotorasib [PMID 36139627]; tanespimycin [PMID 31370342]; temozolomide [PMID 31758290]; trametinib [PMID 36139627]; triclosan [PMID 30510588]; urethane [PMID 28818685]; valproic acid [PMID 23179753, 28001369, 29154799]; zoledronic acid [PMID 24714768].